hydroquinone (part 5 of 5)
Homo sapiens, Comparative Toxicogenomics Database, MeSH C031927

- [hydroquinone affects mitotic cell cycle process] which results in increased mitotic S phase, in Lymphoid Progenitor Cells, Cell Line (PMID 33932074)
- [hydroquinone affects mitotic cell cycle process] which results in increased mitotic S phase, in HEK293 Cells (PMID 23940045)
- [hydroquinone affects mitotic cell cycle process] which results in increased mitotic S phase, in Fetus, Hepatocytes, Cell Line (PMID 22981619)
- PARP1 protein affects the reaction [[hydroquinone affects mitotic cell cycle process] which results in increased mitotic S phase], in Spleen, Cell Line (PMID 33771647)
- POLH protein affects the reaction [[hydroquinone affects mitotic cell cycle process] which results in increased mitotic S phase], in Fetus, Hepatocytes, Cell Line (PMID 22981619)
- TET1 protein affects the reaction [[hydroquinone affects mitotic cell cycle process] which results in increased mitotic S phase], in HEK293 Cells (PMID 23940045)
- hydroquinone results in increased myeloid cell differentiation, in Umbilical Cord, Hematopoietic Stem Cells (PMID 30090394)
- hydroquinone results in increased necrotic cell death, in Retinal Pigment Epithelium, Cells, Cultured (PMID 32818234)
- risuteganib inhibits the reaction [hydroquinone results in increased necrotic cell death], in Retinal Pigment Epithelium, Cells, Cultured (PMID 32818234)
- Acetylcysteine inhibits the reaction [hydroquinone results in increased negative regulation of cell population proliferation], in Keratinocytes, Cells, Cultured (PMID 28836394)
- Acetylcysteine promotes the reaction [PIK3R1 protein modified form inhibits the reaction [hydroquinone results in increased negative regulation of cell population proliferation]], in Keratinocytes, Cells, Cultured (PMID 28836394)
- hydroquinone results in increased negative regulation of cell population proliferation, in Keratinocytes, Cells, Cultured (PMID 28836394)
- hydroquinone results in increased negative regulation of cell population proliferation, in Bone Marrow, Leukocytes, Mononuclear, Cells, Cultured (PMID 28886972)
- hydroquinone results in increased negative regulation of cell population proliferation, in HEK293 Cells (PMID 29555536)
- IGF1 protein inhibits the reaction [hydroquinone results in decreased negative regulation of cell population proliferation], in Bone Marrow, Leukocytes, Mononuclear, Cells, Cultured (PMID 28886972)
- Lithium Chloride inhibits the reaction [hydroquinone results in increased negative regulation of cell population proliferation], in Bone Marrow, Leukocytes, Mononuclear, Cells, Cultured (PMID 28886972)
- PIK3R1 protein modified form inhibits the reaction [hydroquinone results in increased negative regulation of cell population proliferation], in Keratinocytes, Cells, Cultured (PMID 28836394)
- hydroquinone results in increased negative regulation of mitotic cell cycle, in Bone Marrow, Leukocytes, Mononuclear, Cells, Cultured (PMID 28886972)
- [PARP1 protein affects the reaction hydroquinone] which affects negative regulation of mitotic cell cycle, in Spleen, Cell Line (PMID 28444915)
- Acetylcysteine inhibits the reaction [hydroquinone results in increased negative regulation of protein import into nucleus], in Keratinocytes, Cells, Cultured (PMID 28836394)
- Acetylcysteine inhibits the reaction [[hydroquinone results in increased negative regulation of protein import into nucleus] which affects the localization of NFE2L2 protein], in Keratinocytes, Cells, Cultured (PMID 28836394)
- Acetylcysteine promotes the reaction [PIK3R1 protein modified form inhibits the reaction [hydroquinone results in increased negative regulation of protein import into nucleus]], in Keratinocytes, Cells, Cultured (PMID 28836394)
- Acetylcysteine promotes the reaction [PIK3R1 protein modified form inhibits the reaction [[hydroquinone results in increased negative regulation of protein import into nucleus] which affects the localization of NFE2L2 protein]], in Keratinocytes, Cells, Cultured (PMID 28836394)
- hydroquinone results in increased negative regulation of protein import into nucleus, in Keratinocytes, Cells, Cultured (PMID 28836394)
- hydroquinone results in increased negative regulation of protein import into nucleus, in Bone Marrow, Leukocytes, Mononuclear, Cells, Cultured (PMID 28886972)
- [hydroquinone results in increased negative regulation of protein import into nucleus] which affects the localization of CTNNB1 protein, in Bone Marrow, Leukocytes, Mononuclear, Cells, Cultured (PMID 28886972)
- [hydroquinone results in increased negative regulation of protein import into nucleus] which affects the localization of LEF1 protein, in Bone Marrow, Leukocytes, Mononuclear, Cells, Cultured (PMID 28886972)
- [hydroquinone results in increased negative regulation of protein import into nucleus] which affects the localization of NFE2L2 protein, in Keratinocytes, Cells, Cultured (PMID 28836394)
- PIK3R1 protein modified form inhibits the reaction [hydroquinone results in increased negative regulation of protein import into nucleus], in Keratinocytes, Cells, Cultured (PMID 28836394)
- PIK3R1 protein modified form inhibits the reaction [[hydroquinone results in increased negative regulation of protein import into nucleus] which affects the localization of NFE2L2 protein], in Keratinocytes, Cells, Cultured (PMID 28836394)
- [E4F1 protein affects the susceptibility to hydroquinone] which results in increased negative regulation of reactive oxygen species biosynthetic process, in Precursor Cells, B-Lymphoid, Cell Line, Transformed (PMID 30506647)
- hydroquinone results in increased NLRP3 inflammasome complex assembly, in Lymphocytes, Cell Line, Transformed (PMID 36646296)
- 3-methyladenine promotes the reaction [hydroquinone results in increased positive regulation of apoptotic process], in Lymphoid Progenitor Cells, Cell Line (PMID 28263894)
- CASP9 protein promotes the reaction [NFE2L2 protein inhibits the reaction [hydroquinone results in increased positive regulation of apoptotic process]], in Spleen, Cell Line (PMID 39029599)
- Chloroquine inhibits the reaction [hydroquinone results in increased positive regulation of apoptotic process], in U937 Cells (PMID 35302183)
- Chloroquine promotes the reaction [hydroquinone results in increased positive regulation of apoptotic process], in Lymphoid Progenitor Cells, Cell Line (PMID 28263894)
- hydroquinone results in increased positive regulation of apoptotic process, in Lymphoid Progenitor Cells, Cell Line (PMID 28263894)
- hydroquinone results in increased positive regulation of apoptotic process, in Keratinocytes, Cells, Cultured (PMID 28836394)
- hydroquinone results in increased positive regulation of apoptotic process, in Bone Marrow, Leukocytes, Mononuclear, Cells, Cultured (PMID 28886972)
- hydroquinone results in increased positive regulation of apoptotic process, in U937 Cells (PMID 35302183)
- hydroquinone results in increased positive regulation of apoptotic process, in Spleen, Cell Line (PMID 39029599)
- Lithium Chloride inhibits the reaction [hydroquinone results in increased positive regulation of apoptotic process], in Bone Marrow, Leukocytes, Mononuclear, Cells, Cultured (PMID 28886972)
- NFE2L2 protein inhibits the reaction [hydroquinone results in increased positive regulation of apoptotic process], in Spleen, Cell Line (PMID 39029599)
- NOX4 protein promotes the reaction [hydroquinone results in increased positive regulation of apoptotic process], in U937 Cells (PMID 35302183)
- PIK3R1 protein modified form inhibits the reaction [hydroquinone results in increased positive regulation of apoptotic process], in Keratinocytes, Cells, Cultured (PMID 28836394)
- SIRT3 protein inhibits the reaction [hydroquinone results in increased positive regulation of apoptotic process], in U937 Cells (PMID 35302183)
- hydroquinone results in increased positive regulation of autophagosome assembly, in Lymphoid Progenitor Cells, Cell Line (PMID 28263894)
- Chloroquine promotes the reaction [hydroquinone results in increased positive regulation of autophagy], in U937 Cells (PMID 35302183)
- hydroquinone results in increased positive regulation of autophagy, in Lymphoid Progenitor Cells, Cell Line (PMID 28263894)
- hydroquinone results in increased positive regulation of autophagy, in U937 Cells (PMID 35302183)
- [hydroquinone results in decreased expression of MIR7-2] which results in increased positive regulation of cell cycle phase transition, in Spleen, Cell Line (PMID 37951342)
- hydroquinone results in increased positive regulation of cell cycle phase transition, in Spleen, Cell Line, Cell Line, Transformed (PMID 37951342)
- MIR7-2 affects the reaction [hydroquinone results in increased positive regulation of cell cycle phase transition], in Spleen, Cell Line (PMID 37951342)
- [MIR7-2 binds to RB1 protein] affects the reaction [hydroquinone results in increased positive regulation of cell cycle phase transition], in Spleen, Cell Line (PMID 37951342)
- hydroquinone results in increased positive regulation of cell death, in Melanocytes, Cells, Cultured (PMID 26867644)
- E4F1 protein promotes the reaction [hydroquinone results in increased positive regulation of cell population proliferation], in Precursor Cells, B-Lymphoid, Cell Line, Transformed (PMID 30506647)
- hydroquinone results in increased positive regulation of cell population proliferation, in Precursor Cells, B-Lymphoid, Cell Line, Transformed (PMID 30506647)
- hydroquinone results in increased positive regulation of cell population proliferation, in Spleen, Cell Line, Cell Line, Transformed (PMID 37951342)
- hydroquinone results in increased positive regulation of cell population proliferation, in Mesenchymal Stem Cells (PMID 39179171)
- MIR7-2 inhibits the reaction [hydroquinone results in increased positive regulation of cell population proliferation], in Spleen, Cell Line, Cell Line, Transformed (PMID 37951342)
- [E4F1 protein affects the susceptibility to hydroquinone] which results in increased positive regulation of G2/M transition of mitotic cell cycle, in Precursor Cells, B-Lymphoid, Cell Line, Transformed (PMID 30506647)
- hydroquinone results in increased positive regulation of hydrogen peroxide biosynthetic process, in Lymphoid Progenitor Cells, Cell Line (PMID 28263894)
- Chloroquine inhibits the reaction [hydroquinone results in increased positive regulation of mitochondrial depolarization], in U937 Cells (PMID 35302183)
- hydroquinone results in increased positive regulation of mitochondrial depolarization, in U937 Cells (PMID 35302183)
- SIRT3 protein inhibits the reaction [hydroquinone results in increased positive regulation of mitochondrial depolarization], in U937 Cells (PMID 35302183)
- Acetylcysteine inhibits the reaction [hydroquinone results in increased positive regulation of reactive oxygen species biosynthetic process], in Keratinocytes, Cells, Cultured (PMID 28836394)
- Acetylcysteine inhibits the reaction [hydroquinone results in increased positive regulation of reactive oxygen species biosynthetic process], in U937 Cells (PMID 35302183)
- hydroquinone results in increased positive regulation of reactive oxygen species biosynthetic process, in Keratinocytes, Cells, Cultured (PMID 28836394)
- hydroquinone results in increased positive regulation of reactive oxygen species biosynthetic process, in U937 Cells (PMID 35302183)
- setanaxib inhibits the reaction [hydroquinone results in increased positive regulation of reactive oxygen species biosynthetic process], in U937 Cells (PMID 35302183)
- SIRT3 protein inhibits the reaction [hydroquinone results in increased positive regulation of reactive oxygen species biosynthetic process], in U937 Cells (PMID 35302183)
- hydroquinone results in increased protein aggregate center assembly, in Liver, Cell Line, Spheroids, Cellular (PMID 36941454)
- 2-methyl-2H-pyrazole-3-carboxylic acid (2-methyl-4-o-tolylazophenyl)amide inhibits the reaction [[hydroquinone affects protein import into nucleus] which results in increased import of NFE2L2 protein], in Lymphocytes, Cell Line, Transformed (PMID 36646296)
- hydroquinone affects protein import into nucleus, in Lymphocytes, Cell Line, Transformed (PMID 36646296)
- [hydroquinone affects protein import into nucleus] which results in increased import of NFE2L2 protein, in Lymphocytes, Cell Line, Transformed (PMID 36646296)
- 4-(4-fluorophenyl)-2-(4-hydroxyphenyl)-5-(4-pyridyl)imidazole inhibits the reaction [[venetoclax co-treated with WEHI-539 co-treated with hydroquinone] results in increased protein lipidation], in U937 Cells (PMID 35561756)
- Chloroquine inhibits the reaction [[venetoclax co-treated with WEHI-539 co-treated with hydroquinone] results in increased protein lipidation], in U937 Cells (PMID 35561756)
- [venetoclax co-treated with WEHI-539 co-treated with hydroquinone] results in increased protein lipidation, in U937 Cells (PMID 35561756)
- 3-methyladenine inhibits the reaction [hydroquinone results in increased protein lipidation involved in autophagosome assembly], in Lymphoid Progenitor Cells, Cell Line (PMID 28263894)
- Chloroquine promotes the reaction [hydroquinone results in increased protein lipidation involved in autophagosome assembly], in Lymphoid Progenitor Cells, Cell Line (PMID 28263894)
- hydroquinone results in increased protein lipidation involved in autophagosome assembly, in Lymphoid Progenitor Cells, Cell Line (PMID 28263894)
- PARP1 protein promotes the reaction [hydroquinone results in increased protein lipidation involved in autophagosome assembly], in Lymphoid Progenitor Cells, Cell Line (PMID 28263894)
- Sirolimus promotes the reaction [hydroquinone results in increased protein lipidation involved in autophagosome assembly], in Lymphoid Progenitor Cells, Cell Line (PMID 28263894)
- SIRT1 protein inhibits the reaction [hydroquinone results in increased protein lipidation involved in autophagosome assembly], in Lymphoid Progenitor Cells, Cell Line (PMID 28263894)
- hydroquinone affects protein poly-ADP-ribosylation, in Lymphocytes, Cell Line (PMID 26822515)
- [hydroquinone affects protein poly-ADP-ribosylation] which results in increased ADP-ribosylation of AATF protein, in Lymphocytes, Cell Line (PMID 26822515)
- PARP1 protein affects the reaction [hydroquinone affects protein poly-ADP-ribosylation], in Lymphocytes, Cell Line (PMID 26822515)
- 2-methyl-2H-pyrazole-3-carboxylic acid (2-methyl-4-o-tolylazophenyl)amide inhibits the reaction [hydroquinone results in increased pyroptosis], in Lymphocytes, Cell Line, Transformed (PMID 36646296)
- 4-phenylbutyric acid inhibits the reaction [hydroquinone results in increased pyroptosis], in Lymphocytes, Cell Line, Transformed (PMID 36646296)
- hydroquinone results in increased pyroptosis, in Lymphocytes, Cell Line, Transformed (PMID 36646296)
- Acetylcysteine inhibits the reaction [[hydroquinone metabolite results in increased reactive oxygen species biosynthetic process] which results in increased abundance of Reactive Oxygen Species], in Liver, Epithelial Cells, Cell Line, Intracellular Space (PMID 30976846)
- Acetylcysteine inhibits the reaction [[hydroquinone results in increased reactive oxygen species biosynthetic process] which results in increased abundance of Reactive Oxygen Species], in Liver, Epithelial Cells, Cell Line, Intracellular Space (PMID 30976846)
- hydroquinone metabolite results in increased reactive oxygen species biosynthetic process, in Liver, Epithelial Cells, Cell Line, Intracellular Space (PMID 30976846)
- [hydroquinone metabolite results in increased reactive oxygen species biosynthetic process] which results in increased abundance of Reactive Oxygen Species, in Liver, Epithelial Cells, Cell Line, Intracellular Space (PMID 30976846)
- hydroquinone results in decreased reactive oxygen species biosynthetic process, in Lymphocytes, Cell Line (PMID 30448557)
- hydroquinone results in increased reactive oxygen species biosynthetic process, in Liver, Epithelial Cells, Cell Line, Intracellular Space (PMID 30976846)
- [hydroquinone results in increased reactive oxygen species biosynthetic process] which results in increased abundance of Reactive Oxygen Species, in Liver, Epithelial Cells, Cell Line, Intracellular Space (PMID 30976846)
- 2-methyl-2H-pyrazole-3-carboxylic acid (2-methyl-4-o-tolylazophenyl)amide inhibits the reaction [[hydroquinone affects reactive oxygen species metabolic process] which results in increased abundance of Reactive Oxygen Species], in Lymphocytes, Cell Line, Transformed (PMID 35123993)
- Acetylcysteine affects the reaction [[hydroquinone affects reactive oxygen species metabolic process] which affects the abundance of Reactive Oxygen Species], in Spleen, Lymphocytes, Cell Line (PMID 37148176)
- Acetylcysteine inhibits the reaction [[hydroquinone affects reactive oxygen species metabolic process] which results in increased abundance of Reactive Oxygen Species], in K562 Cells, Intracellular Space (PMID 24709103)
- Acetylcysteine inhibits the reaction [[hydroquinone affects reactive oxygen species metabolic process] which results in increased abundance of Reactive Oxygen Species], in HEK293 Cells (PMID 23940045)
- Acetylcysteine inhibits the reaction [[[hydroquinone co-treated with WEHI-539] affects reactive oxygen species metabolic process] which results in increased abundance of Reactive Oxygen Species], in U937 Cells (PMID 35561756)
- hydroquinone affects reactive oxygen species metabolic process, in Lymphocytes, Cell Line, Transformed (PMID 35123993)
- hydroquinone affects reactive oxygen species metabolic process, in Synoviocytes, Cells, Cultured (PMID 34200499)
- hydroquinone affects reactive oxygen species metabolic process, in Retinal Pigment Epithelium, Cells, Cultured (PMID 32818234)
- hydroquinone affects reactive oxygen species metabolic process, in Retinal Pigment Epithelium, Cell Line (PMID 28961056, 32141582)
- hydroquinone affects reactive oxygen species metabolic process, in Lymphocytes, Cell Line (PMID 26335980, 28983606)
- hydroquinone affects reactive oxygen species metabolic process, in Ependymoglial Cells, Cell Line (PMID 28961056)
- hydroquinone affects reactive oxygen species metabolic process, in Lymphocytes, Cell Line, Intracellular Space (PMID 28843007)
- hydroquinone affects reactive oxygen species metabolic process, in K562 Cells, Intracellular Space (PMID 24709103)
- hydroquinone affects reactive oxygen species metabolic process, in HEK293 Cells (PMID 23940045)
- hydroquinone affects reactive oxygen species metabolic process, in Spleen, Lymphocytes, Cell Line (PMID 37148176)
- [hydroquinone affects reactive oxygen species metabolic process] which affects the abundance of Reactive Oxygen Species, in Spleen, Lymphocytes, Cell Line (PMID 37148176)
- [hydroquinone affects reactive oxygen species metabolic process] which results in increased abundance of Reactive Oxygen Species, in Lymphocytes, Cell Line, Transformed (PMID 35123993)
- [hydroquinone affects reactive oxygen species metabolic process] which results in increased abundance of Reactive Oxygen Species, in Synoviocytes, Cells, Cultured (PMID 34200499)
- [hydroquinone affects reactive oxygen species metabolic process] which results in increased abundance of Reactive Oxygen Species, in Retinal Pigment Epithelium, Cells, Cultured (PMID 32818234)
- [hydroquinone affects reactive oxygen species metabolic process] which results in increased abundance of Reactive Oxygen Species, in Retinal Pigment Epithelium, Cell Line (PMID 28961056, 32141582)
- [hydroquinone affects reactive oxygen species metabolic process] which results in increased abundance of Reactive Oxygen Species, in Lymphocytes, Cell Line (PMID 26335980, 28983606)
- [hydroquinone affects reactive oxygen species metabolic process] which results in increased abundance of Reactive Oxygen Species, in Ependymoglial Cells, Cell Line (PMID 28961056)
- [hydroquinone affects reactive oxygen species metabolic process] which results in increased abundance of Reactive Oxygen Species, in Lymphocytes, Cell Line, Intracellular Space (PMID 28843007)
- [hydroquinone affects reactive oxygen species metabolic process] which results in increased abundance of Reactive Oxygen Species, in K562 Cells, Intracellular Space (PMID 24709103)
- [hydroquinone affects reactive oxygen species metabolic process] which results in increased abundance of Reactive Oxygen Species, in HEK293 Cells (PMID 23940045)
- [hydroquinone co-treated with WEHI-539] affects reactive oxygen species metabolic process, in U937 Cells (PMID 35561756)
- [hydroquinone co-treated with WEHI-539] affects reactive oxygen species metabolic process, in U937 Cells, Mitochondria (PMID 35561756)
- [[hydroquinone co-treated with WEHI-539] affects reactive oxygen species metabolic process] which results in increased abundance of Reactive Oxygen Species, in U937 Cells (PMID 35561756)
- [[hydroquinone co-treated with WEHI-539] affects reactive oxygen species metabolic process] which results in increased abundance of Reactive Oxygen Species, in U937 Cells, Mitochondria (PMID 35561756)
- hydroquinone results in increased reactive oxygen species metabolic process, in K562 Cells (PMID 23776099)
- Memantine inhibits the reaction [[hydroquinone affects reactive oxygen species metabolic process] which results in increased abundance of Reactive Oxygen Species], in Retinal Pigment Epithelium, Cell Line (PMID 28961056)
- Memantine inhibits the reaction [[hydroquinone affects reactive oxygen species metabolic process] which results in increased abundance of Reactive Oxygen Species], in Ependymoglial Cells, Cell Line (PMID 28961056)
- MitoTEMPO inhibits the reaction [[[hydroquinone co-treated with WEHI-539] affects reactive oxygen species metabolic process] which results in increased abundance of Reactive Oxygen Species], in U937 Cells, Mitochondria (PMID 35561756)
- PARP1 protein affects the reaction [[hydroquinone affects reactive oxygen species metabolic process] which results in increased abundance of Reactive Oxygen Species], in Lymphocytes, Cell Line (PMID 26335980, 28983606)
- risuteganib inhibits the reaction [[hydroquinone affects reactive oxygen species metabolic process] which results in increased abundance of Reactive Oxygen Species], in Retinal Pigment Epithelium, Cells, Cultured (PMID 32818234)
- S-allylcysteine inhibits the reaction [[hydroquinone affects reactive oxygen species metabolic process] which results in increased abundance of Reactive Oxygen Species], in Retinal Pigment Epithelium, Cell Line (PMID 32141582)
- [venetoclax co-treated with WEHI-539 co-treated with hydroquinone] affects reactive oxygen species metabolic process, in U937 Cells (PMID 35561756)
- [[venetoclax co-treated with WEHI-539 co-treated with hydroquinone] affects reactive oxygen species metabolic process] which results in increased abundance of Reactive Oxygen Species, in U937 Cells (PMID 35561756)
- hydroquinone results in increased recombinational repair, in Spleen, Cell Line (PMID 39029599)
- ABT-737 inhibits the reaction [hydroquinone affects regulation of mitochondrial membrane potential], in Lymphocytes, Cell Line, Mitochondria (PMID 28843007)
- hydroquinone affects regulation of mitochondrial membrane potential, in K562 Cells (PMID 23776099)
- hydroquinone affects regulation of mitochondrial membrane potential, in Retinal Pigment Epithelium, Cells, Cultured, Mitochondria (PMID 32818234)
- hydroquinone affects regulation of mitochondrial membrane potential, in Retinal Pigment Epithelium, Cell Line (PMID 28961056)
- hydroquinone affects regulation of mitochondrial membrane potential, in Ependymoglial Cells, Cell Line (PMID 28961056)
- hydroquinone affects regulation of mitochondrial membrane potential, in Lymphocytes, Cell Line, Mitochondria (PMID 28843007)
- hydroquinone affects regulation of mitochondrial membrane potential, in U937 Cells, Mitochondria (PMID 23288922)
- Memantine affects the reaction [hydroquinone affects regulation of mitochondrial membrane potential], in Retinal Pigment Epithelium, Cell Line (PMID 28961056)
- Memantine affects the reaction [hydroquinone affects regulation of mitochondrial membrane potential], in Ependymoglial Cells, Cell Line (PMID 28961056)
- risuteganib inhibits the reaction [hydroquinone affects regulation of mitochondrial membrane potential], in Retinal Pigment Epithelium, Cells, Cultured, Mitochondria (PMID 32818234)
- [WEHI-539 co-treated with venetoclax co-treated with hydroquinone] affects regulation of mitochondrial membrane potential, in U937 Cells, Mitochondria (PMID 35561756)
- hydroquinone affects regulation of mitotic cell cycle phase transition, in Lymphoid Progenitor Cells, Cell Line (PMID 26047893)
- PARP1 protein promotes the reaction [hydroquinone affects regulation of mitotic cell cycle phase transition], in Lymphoid Progenitor Cells, Cell Line (PMID 26047893)
- hydroquinone results in increased release of cytochrome c from mitochondria, in Retinal Pigment Epithelium, Cell Line, Mitochondria (PMID 24053669)
- hydroquinone results in increased release of cytochrome c from mitochondria, in U937 Cells, Mitochondria (PMID 23288922)
